Organism: Latilactobacillus sakei subsp. sakei (strain 23K) (Lactobacillus sakei subsp. sakei)

Sub-pathway: AMP from ADP
Step 1 of 1: Adenylate kinase, gene adk (LCA_1744), UniProt Q38UT2, EC 2.7.4.3
  AMP + ATP = 2 ADP [RHEA:12973]
  Location: Cytoplasm
  Evidence for the pathway: by sequence model

Sub-pathway: AMP from adenine
Step 1 of 1: Adenine phosphoribosyltransferase, gene apt (LCA_1276), UniProt Q38W53, EC 2.4.2.7
  AMP + diphosphate = 5-phospho-alpha-D-ribose 1-diphosphate + adenine [RHEA:16609]
  Location: Cytoplasm
  Evidence for the pathway: by sequence model

Pathway: AMP biosynthesis via salvage pathway (purine metabolism) in Latilactobacillus sakei subsp. sakei (strain 23K) (Lactobacillus sakei subsp. sakei).
